# doublecortin like kinase 1
Class: enzyme
Family: DCAMKL family
Genes: human DCLK1; mouse Dclk1; rat Dclk1

Ligands:
- DCLK1-IN-1 (inhibitor, inhibition; pKd 7.0; human; PMID 32251410)
- DCLK1-IN-1 (inhibitor, inhibition; pIC50 6.6; human; PMID 32251410)
- DCLK1-IN-1 (inhibitor, inhibition; pIC50 8.0; human; PMID 32251410)
- compound 5g [PMID: 20483621] (inhibitor, inhibition; human; PMID 20483621)